Relations of Homo sapiens NDST1 in Recon X, through Pathway Commons
Pathway Commons derived these pairs by rule from the database's reactions. Any PMIDs belong to those reactions, and may not test the pair.

NDST1 catalyses a step that follows the step catalysed by EXT1 [PMID 7550340, 7601448, 8782816, 9037597, 9230113, 9473480 and 11 more]; EXT2 [PMID 7550340, 7601448, 8782816, 9037597, 9230113, 9473480 and 11 more]; EXTL1 [PMID 7550340, 7601448, 8782816, 9037597, 9230113, 9473480 and 11 more]; EXTL3 [PMID 7550340, 7601448, 8782816, 9037597, 9230113, 9473480 and 11 more]; SLC35B2 [PMID 7601448, 8619989, 9230113, 9601056, 9915799, 11087757 and 4 more].
NDST1 catalyses a step that precedes the step catalysed by GLCE [PMID 7601448, 9230113, 9601056, 9915799, 11087757, 11274177 and 4 more].
NDST1 controls consumption of 3'-phosphonato-5'-adenylyl sulfate(4-) [PMID 7601448, 9230113, 9601056, 9915799, 11087757, 12634318 and 1 more].
NDST1 controls production of acetate [PMID 7601448, 9230113, 9601056, 9915799, 11087757, 12634318]; adenosine 3',5'-bismonophosphate(4-) [PMID 7601448, 9230113, 9601056, 9915799, 11087757, 12634318 and 1 more].